Ortholog: trimethylamine-N-oxide reductase (cytochrome c)
KEGG ortholog K07812
Symbol: torZ
EC: 1.7.2.3

Reactions catalysed:
  Trimethylamine + 2 Ferricytochrome c + H2O <=> Trimethylamine N-oxide + 2 Ferrocytochrome c + 2 H+ (R02560)

Pathways:
  Methane metabolism (map00680)
  Metabolic pathways (map01100)
  Microbial metabolism in diverse environments (map01120)

Functional classification:
  KEGG Orthology (KO) > Brite Hierarchies > Protein families: signaling and cellular processes > Transporters
  Enzymes > 1. Oxidoreductases > 1.7  Acting on other nitrogenous compounds as donors > 1.7.2  With a cytochrome as acceptor > 1.7.2.3  trimethylamine-N-oxide reductase
  Transporters > Other transporters > Transmembrane electron carriers

Genes in model organisms:
  Escherichia coli K-12 MG1655: torZ

Cross-references:
  COG: COG0243
  GO: 0050626
  TC: 5.A.3.4

References:
  Gon S et al. The torYZ (yecK bisZ) operon encodes a third respiratory trimethylamine N-oxide reductase in Escherichia coli. J Bacteriol 182:5779-86 (2000) doi:10.1128/JB.182.20.5779-5786.2000
